Reaction: 2-oxoglutarate (MNXM1368744) + (2R,3R)-dihydromyricetin (MNXM733711) + O2 (MNXM735438) = CO2 (MNXM13) + myricetin (MNXM1936) + H(+) (MNXM1) + succinate (MNXM25) + H2O (WATER)
Mass and charge balanced.
Compounds:
- 2-oxoglutarate (MNXM1368744; chebi:16810), C5H4O5, charge -2, SMILES O=C([O-])CCC(=O)C(=O)[O-]
- (2R,3R)-dihydromyricetin (MNXM733711; chebi:28429), C15H12O8, charge 0, SMILES O=C1C2=C(O)C=C(O)C=C2O[C@H](C2=CC(O)=C(O)C(O)=C2)[C@H]1O
- O2 (MNXM735438; chebi:15379), O2, charge 0, SMILES O=O
- CO2 (MNXM13; chebi:16526), CO2, charge 0, SMILES O=C=O
- myricetin (MNXM1936; chebi:58395), C15H9O8, charge -1, SMILES O=C1C([O-])=C(C2=CC(O)=C(O)C(O)=C2)OC2=C1C(O)=CC(O)=C2
- H(+) (MNXM1; mnx:PROTON), H, charge 1, SMILES [H+]
- succinate (MNXM25; chebi:30031), C4H4O4, charge -2, SMILES O=C([O-])CCC(=O)[O-]
- H2O (WATER; mnx:WATER), H2O, charge 0, SMILES [H]O[H]

The same reaction in each source database:
- KEGG: Dihydromyricetin + 2-Oxoglutarate + Oxygen <=> Myricetin + Succinate + CO2 + H2O
- MetaCyc: (+)-dihydromyricetin + 2-oxoglutarate + dioxygen => myricetin + succinate + CO2 + H2O
- Rhea: (2R,3R)-dihydromyricetin + 2-oxoglutarate + O2 = myricetin + succinate + CO2 + H2O + H(+)
- ModelSEED: O2 + 2-Oxoglutarate + Ampelopsin = H2O + CO2 + Succinate + H+ + Myricetin

Names: dihydroflavonol,2-oxoglutarate:oxygen oxidoreductase; R06539; flavonol synthase
EC numbers: 1.14.11.23 (Transferred entry: 1.14.20.6); 1.14.20.6 (flavonol synthase)
Source identifiers: KEGG R06539, MetaCyc RXN-8450, Rhea 61140, ModelSEED rxn04394
MetaNetX MNXR140837
